# HIV protein Rev
KEGG ortholog K25665
Symbol: rev

## Pathways
Viral life cycle - HIV-1 (map03250)
Virion - Human immunodeficiency virus (map03260)

## Functional classification
KEGG Orthology (KO) > Brite Hierarchies > Viral protein families > Viral proteins
Viral proteins > ssRNA-RT viruses > Human immunodeficiency virus

## References
Ratner L et al. Complete nucleotide sequences of functional clones of the AIDS virus. AIDS Res Hum Retroviruses 3:57-69 (1987) PMID:3040055
